MNXR110202: menth-8-en-2-ol:NAD+ oxidoreductase

Reaction: NADH (MNXM10) + (1S,4S)-dihydrocarvone (MNXM1864) + H(+) (MNXM1) = (1S,2R,4S)-neodihydrocarveol (MNXM4906) + NAD(+) (MNXM8)
Mass and charge balanced.
Compounds:
- NADH (MNXM10; chebi:57945), C21H27N7O14P2, charge -2, SMILES NC(=O)C1=CN([C@@H]2O[C@H](COP(=O)([O-])OP(=O)([O-])OC[C@H]3O[C@@H](N4C=NC5=C4N=CN=C5N)[C@H](O)[C@@H]3O)[C@@H](O)[C@H]2O)C=CC1
- (1S,4S)-dihydrocarvone (MNXM1864; chebi:168), C10H16O, charge 0, SMILES C=C(C)[C@H]1CC[C@H](C)C(=O)C1
- H(+) (MNXM1; mnx:PROTON), H, charge 1, SMILES [H+]
- (1S,2R,4S)-neodihydrocarveol (MNXM4906; chebi:158), C10H18O, charge 0, SMILES C=C(C)[C@H]1CC[C@H](C)[C@H](O)C1
- NAD(+) (MNXM8; chebi:57540), C21H26N7O14P2, charge -1, SMILES NC(=O)C1=CC=C[N+]([C@@H]2O[C@H](COP(=O)([O-])OP(=O)([O-])OC[C@H]3O[C@@H](N4C=NC5=C4N=CN=C5N)[C@H](O)[C@@H]3O)[C@@H](O)[C@H]2O)=C1
EC numbers: 1.1.1.296 (dihydrocarveol dehydrogenase)

The same reaction in each source database:
- KEGG R06385 (menth-8-en-2-ol:NAD+ oxidoreductase): (1S,2R,4S)-Neo-dihydrocarveol + NAD+ <=> (1S,4S)-Dihydrocarvone + NADH + H+
- MetaCyc RXN-9430: (-)-neodihydrocarveol + NAD+ => (-)-dihydrocarvone + NADH + H+
- Rhea 32399: (1S,2R,4S)-neodihydrocarveol + NAD(+) = (1S,4S)-dihydrocarvone + NADH + H(+)
- ModelSEED rxn39701 (menth-8-en-2-ol:NAD+ oxidoreductase): NAD + (1S,2R,4S)-Neo-dihydrocarveol = NADH + H+ + (1S,4S)-Dihydrocarvone
